Transport reactions in Saccharomyces cerevisiae S288C (part 2 of 8)
Subsystem of Dikicioglu2018 - Genome-scale metabolic model of Saccharomyces cerevisiae including comprehensive iron metabolism network (BioModels MODEL1709260000), a genome-scale metabolic model of Saccharomyces cerevisiae S288C. It holds 1308 reactions and 234 genes.
The model assigns no subsystems; reactions are grouped by the KEGG pathway of their KEGG reaction, so a group may be only a fragment of its pathway.

- glutathione [cytoplasm] ⇌ glutathione [vacuole]. glutathione transport, encoded by YCF1 [YDR135C] or BPT1 [YLL015W]. PMID 10790694.
- 1-(sn-glycero-3-phospho)-1D-myo-inositol [extracellular] ⇌ 1-(sn-glycero-3-phospho)-1D-myo-inositol [cytoplasm]. glycero-3-phospho-1-inositol transport, encoded by GIT1 [YCR098C]. PMID 15145930.
- 1-(sn-glycero-3-phospho)-1D-myo-inositol [cell envelope] ⇌ 1-(sn-glycero-3-phospho)-1D-myo-inositol [cytoplasm]. 1-(sn-glycero-3-phospho)-1D-myo-inositol transport, cell envelope-cytoplasm, no gene assigned.
- sn-glycero-3-phosphocholine [extracellular] ⇌ sn-glycero-3-phosphocholine [cytoplasm]. glycero-3-phosphocholine transport, encoded by GIT1 [YCR098C]. PMID 15145930.
- sn-glycero-3-phosphocholine [endoplasmic reticulum membrane] ⇌ sn-glycero-3-phosphocholine [cytoplasm]. sn-glycero-3-phosphocholine transport, ER membrane-cytoplasm, no gene assigned.
- sn-glycero-3-phosphocholine [cell envelope] ⇌ sn-glycero-3-phosphocholine [cytoplasm]. sn-glycero-3-phosphocholine transport, cell envelope-cytoplasm, no gene assigned.
- H+ [extracellular] + L-glycine [extracellular] ⇌ H+ [cytoplasm] + L-glycine [cytoplasm]. glycine transport, encoded by AGP1 [YCL025C] or GAP1 [YKR039W] or TAT2 [YOL020W] or PUT4 [YOR348C] or DIP5 [YPL265W]. PMID 9573211.
- L-glycine [cytoplasm] ⇌ L-glycine [mitochondrion]. glycine transport, no gene assigned.
- glycogen [cytoplasm] → glycogen [vacuole]. glycogen vacuolar 'transport' via autophagy, no gene assigned. PMID 11486014.
- GDP [mitochondrion] + GTP [cytoplasm] + H+ [cytoplasm] → GDP [cytoplasm] + GTP [mitochondrion] + H+ [mitochondrion]. GTP/GDP translocase, encoded by GGC1 [YDL198C]. PMID 14998997.
- guanine [extracellular] + H+ [extracellular] ⇌ guanine [cytoplasm] + H+ [cytoplasm]. guanine transport, encoded by FCY2 [YER056C] or FCY21 [YER060W] or FCY22 [YER060W-A] or TPN1 [YGL186C].
- guanine [cytoplasm] ⇌ guanine [mitochondrion]. guanine transport, no gene assigned.
- H+ [extracellular] + myo-inositol [extracellular] → H+ [cytoplasm] + myo-inositol [cytoplasm]. inositol transport, encoded by ITR1 [YDR497C] or ITR2 [YOL103W].
- myo-inositol [cytoplasm] ⇌ myo-inositol [endoplasmic reticulum membrane]. myo-inositol transport, cytoplasm-ER membrane, no gene assigned.
- isoamyl acetate [cytoplasm] → isoamyl acetate [extracellular]. isoamyl acetate transport, no gene assigned. PMID 10653746.
- isobutyl acetate [cytoplasm] → isobutyl acetate [extracellular]. isobutyl acetate transport, no gene assigned. PMID 10653746.
- isopentenyl diphosphate [cytoplasm] ⇌ isopentenyl diphosphate [mitochondrion]. isopentenyl diphosphate transport, no gene assigned. PMID 11583838.
- H+ [extracellular] + L-alanine [extracellular] ⇌ H+ [cytoplasm] + L-alanine [cytoplasm]. L-alanine transport, encoded by BAP2 [YBR068C] or AGP1 [YCL025C] or BAP3 [YDR046C] or GAP1 [YKR039W] or TAT2 [YOL020W] or PUT4 [YOR348C] or DIP5 [YPL265W]. PMID 7495881, 9489675.
- H+ [extracellular] + L-arginine [extracellular] ⇌ H+ [cytoplasm] + L-arginine [cytoplasm]. L-arganine transport, encoded by CAN1 [YEL063C] or GAP1 [YKR039W] or ALP1 [YNL270C].
- H+ [vacuole] + L-arginine [cytoplasm] → H+ [cytoplasm] + L-arginine [vacuole]. L-arganine transport, encoded by VBA2 [YBR293W]. PMID 15572352.
- H+ [cytoplasm] + L-arginine [cytoplasm] → H+ [mitochondrion] + L-arginine [mitochondrion]. arginine transport, no gene assigned. PMID 9874237.
- H+ [extracellular] + L-asparagine [extracellular] ⇌ H+ [cytoplasm] + L-asparagine [cytoplasm]. L-asparagine transport, encoded by AGP1 [YCL025C] or GNP1 [YDR508C] or GAP1 [YKR039W] or DIP5 [YPL265W]. PMID 8660458.
- H+ [vacuole] + L-asparagine [cytoplasm] → H+ [cytoplasm] + L-asparagine [vacuole]. L-asparagine transport, encoded by AVT1 [YJR001W]. PMID 11274162.
- H+ [vacuole] + L-asparagine [vacuole] → H+ [cytoplasm] + L-asparagine [cytoplasm]. L-aspartate transport, encoded by AVT3 [YKL146W] or AVT4 [YNL101W]. PMID 11274162.
- L-asparagine [cytoplasm] → L-asparagine [mitochondrion]. asparagine transport, no gene assigned.
- H+ [vacuole] + L-aspartate [vacuole] → H+ [cytoplasm] + L-aspartate [cytoplasm]. L-aspartate transport, encoded by AVT6 [YER119C]. PMID 11274162.
- H+ [extracellular] + L-aspartate [extracellular] ⇌ H+ [cytoplasm] + L-aspartate [cytoplasm]. L-aspartate transport, encoded by AGP3 [YFL055W] or GAP1 [YKR039W] or DIP5 [YPL265W].
- L-aspartate [cytoplasm] + L-glutamate [peroxisome] ⇌ L-aspartate [peroxisome] + L-glutamate [cytoplasm]. aspartate-glutamate transporter, no gene assigned.
- L-aspartate [mitochondrion] + L-glutamate [cytoplasm] → L-aspartate [cytoplasm] + L-glutamate [mitochondrion]. aspartate-glutamate transporter, encoded by AGC1 [YPR021C]. PMID 14622413.
- L-glutamate [cytoplasm] → L-glutamate [mitochondrion]. L-glutamate transport, encoded by AGC1 [YPR021C]. PMID 14622413.
- H+ [extracellular] + L-glutamate [extracellular] ⇌ H+ [cytoplasm] + L-glutamate [cytoplasm]. L-glutamate transport, encoded by AGP1 [YCL025C] or AGP3 [YFL055W] or GAP1 [YKR039W] or DIP5 [YPL265W].
- L-glutamate [cytoplasm] ⇌ L-glutamate [nucleus]. L-glutamate transport, no gene assigned.
- (R)-carnitine [extracellular] ⇌ (R)-carnitine [cytoplasm]. L-carnitine transport, encoded by AGP2 [YBR132C].
- (R)-carnitine [cytoplasm] → (R)-carnitine [peroxisome]. carnitine transport, no gene assigned.
- (R)-carnitine [cytoplasm] + O-acetylcarnitine [peroxisome] → (R)-carnitine [peroxisome] + O-acetylcarnitine [cytoplasm]. carnitine-acetylcarnitine carrier, no gene assigned.
- (R)-carnitine [mitochondrion] + O-acetylcarnitine [cytoplasm] → (R)-carnitine [cytoplasm] + O-acetylcarnitine [mitochondrion]. carnithine-acetylcarnithine carrier, encoded by CRC1 [YOR100C].
- O-acetylcarnitine [cytoplasm] → O-acetylcarnitine [mitochondrion]. O-acetylcarnintine transport into mitochondria, no gene assigned.
- H+ [extracellular] + L-cysteine [extracellular] ⇌ H+ [cytoplasm] + L-cysteine [cytoplasm]. L-cystine transport, encoded by BAP2 [YBR068C] or TAT1 [YBR069C] or AGP1 [YCL025C] or BAP3 [YDR046C] or GNP1 [YDR508C] or GAP1 [YKR039W] or TAT2 [YOL020W]. PMID 9573211.
- H+ [vacuole] + L-cystine [vacuole] → H+ [cytoplasm] + L-cystine [cytoplasm]. L-cystine transport, encoded by ERS1 [YCR075C]. PMID 11689434.
- H+ [vacuole] + L-glutamate [vacuole] → H+ [cytoplasm] + L-glutamate [cytoplasm]. L-glutamate transport, encoded by AVT6 [YER119C]. PMID 11274162.
- H+ [extracellular] + L-glutamine [extracellular] ⇌ H+ [cytoplasm] + L-glutamine [cytoplasm]. L-glutamine transport, encoded by AGP1 [YCL025C] or GNP1 [YDR508C] or GAP1 [YKR039W] or DIP5 [YPL265W].
- H+ [vacuole] + L-glutamine [cytoplasm] → H+ [cytoplasm] + L-glutamine [vacuole]. L-glutamine transport, encoded by AVT1 [YJR001W]. PMID 11274162.
- H+ [vacuole] + L-glutamine [vacuole] → H+ [cytoplasm] + L-glutamine [cytoplasm]. L-glutamine transport, encoded by AVT3 [YKL146W] or AVT4 [YNL101W]. PMID 11274162.
- L-glutamine [cytoplasm] ⇌ L-glutamine [nucleus]. L-glutamine transport, no gene assigned.
- H+ [extracellular] + L-histidine [extracellular] ⇌ H+ [cytoplasm] + L-histidine [cytoplasm]. L-histidine transport, encoded by TAT1 [YBR069C] or HIP1 [YGR191W] or GAP1 [YKR039W].
- H+ [vacuole] + L-histidine [cytoplasm] → H+ [cytoplasm] + L-histidine [vacuole]. L-histidine transport, vacuolar, encoded by VBA2 [YBR293W] or VBA3 [YCL069W] or VBA1 [YMR088C]. PMID 15572352.
- L-histidine [cytoplasm] → L-histidine [mitochondrion]. L-histidine transport, mitochondrial, no gene assigned.
- H+ [extracellular] + L-isoleucine [extracellular] ⇌ H+ [cytoplasm] + L-isoleucine [cytoplasm]. L-isoleucine transport, encoded by BAP2 [YBR068C] or TAT1 [YBR069C] or AGP1 [YCL025C] or BAP3 [YDR046C] or GAP1 [YKR039W].
- L-isoleucine [vacuole] ⇌ L-isoleucine [cytoplasm]. L-isoleucine transport, encoded by ATG22 [YCL038C]. PMID 17021250.
- H+ [vacuole] + L-isoleucine [cytoplasm] → H+ [cytoplasm] + L-isoleucine [vacuole]. L-isoleucine transport, encoded by AVT1 [YJR001W]. PMID 11274162.
- H+ [vacuole] + L-isoleucine [vacuole] → H+ [cytoplasm] + L-isoleucine [cytoplasm]. L-isoleucine transport, encoded by AVT3 [YKL146W] or AVT4 [YNL101W]. PMID 11274162.
- (S)-lactate [extracellular] + H+ [extracellular] → (S)-lactate [cytoplasm] + H+ [cytoplasm]. L-lactate transport, encoded by JEN1 [YKL217W]. PMID 10198029.
- (S)-lactate [cytoplasm] ⇌ (S)-lactate [mitochondrion]. L-lactate transport, encoded by JEN1 [YKL217W]. PMID 17761666.
- H+ [extracellular] + L-leucine [extracellular] ⇌ H+ [cytoplasm] + L-leucine [cytoplasm]. L-leucine transport, encoded by BAP2 [YBR068C] or TAT1 [YBR069C] or AGP1 [YCL025C] or BAP3 [YDR046C] or GNP1 [YDR508C] or GAP1 [YKR039W].
- L-leucine [vacuole] ⇌ L-leucine [cytoplasm]. L-leucine transport, vacuoluar, encoded by ATG22 [YCL038C]. PMID 17021250.
- H+ [vacuole] + L-leucine [cytoplasm] → H+ [cytoplasm] + L-leucine [vacuole]. L-leucine transport, vacuoluar, encoded by AVT1 [YJR001W]. PMID 11274162.
- H+ [vacuole] + L-leucine [vacuole] → H+ [cytoplasm] + L-leucine [cytoplasm]. L-leucine transport, vacuoluar, encoded by AVT3 [YKL146W] or AVT4 [YNL101W]. PMID 11274162.
- L-leucine [cytoplasm] ⇌ L-leucine [mitochondrion]. L-leucine transport, mitochondrial, no gene assigned.
- H+ [extracellular] + L-lysine [extracellular] ⇌ H+ [cytoplasm] + L-lysine [cytoplasm]. L-lysine transport, encoded by GAP1 [YKR039W] or LYP1 [YNL268W].
- H+ [vacuole] + L-lysine [cytoplasm] → H+ [cytoplasm] + L-lysine [vacuole]. L-lysine transport, encoded by VBA2 [YBR293W] or VBA3 [YCL069W] or VBA1 [YMR088C]. PMID 15572352.
- L-lysine [cytoplasm] → L-lysine [mitochondrion]. lysine transport, no gene assigned.
- H+ [extracellular] + L-methionine [extracellular] ⇌ H+ [cytoplasm] + L-methionine [cytoplasm]. L-methionine transport, encoded by BAP2 [YBR068C] or AGP1 [YCL025C] or BAP3 [YDR046C] or GNP1 [YDR508C] or MUP1 [YGR055W] or MUP3 [YHL036W] or GAP1 [YKR039W].
- H+ [extracellular] + L-phenylalanine [extracellular] ⇌ H+ [cytoplasm] + L-phenylalanine [cytoplasm]. L-phenylalanine transport, encoded by BAP2 [YBR068C] or AGP1 [YCL025C] or BAP3 [YDR046C] or GAP1 [YKR039W] or TAT2 [YOL020W].
- L-phenylalanine [cytoplasm] → L-phenylalanine [mitochondrion]. phenylalanine transport, no gene assigned.
- H+ [extracellular] + L-proline [extracellular] ⇌ H+ [cytoplasm] + L-proline [cytoplasm]. L-proline transport, encoded by GAP1 [YKR039W] or PUT4 [YOR348C].
- L-proline [cytoplasm] ⇌ L-proline [mitochondrion]. L-proline transport, no gene assigned.
- H+ [extracellular] + L-serine [extracellular] ⇌ H+ [cytoplasm] + L-serine [cytoplasm]. L-serine transport, encoded by AGP1 [YCL025C] or GNP1 [YDR508C] or AGP3 [YFL055W] or GAP1 [YKR039W] or DIP5 [YPL265W].
- L-serine [cytoplasm] ⇌ L-serine [endoplasmic reticulum]. L-serine transport, no gene assigned.
- L-serine [cytoplasm] ⇌ L-serine [mitochondrion]. serine transport, no gene assigned.
- L-serine [cytoplasm] ⇌ L-serine [endoplasmic reticulum membrane]. L-serine transport, cytoplasm-ER membrane, no gene assigned.
- H+ [extracellular] + L-threonine [extracellular] ⇌ H+ [cytoplasm] + L-threonine [cytoplasm]. L-threonine transport, encoded by TAT1 [YBR069C] or AGP1 [YCL025C] or BAP3 [YDR046C] or GNP1 [YDR508C] or GAP1 [YKR039W]. PMID 9489675.
- L-threonine [cytoplasm] → L-threonine [mitochondrion]. threonine transport, no gene assigned.
- H+ [extracellular] + L-tryptophan [extracellular] ⇌ H+ [cytoplasm] + L-tryptophan [cytoplasm]. L-tryptophan transport, encoded by BAP2 [YBR068C] or TAT1 [YBR069C] or BAP3 [YDR046C] or GAP1 [YKR039W] or TAT2 [YOL020W]. PMID 9573211.
- L-tryptophan [cytoplasm] → L-tryptophan [mitochondrion]. tryptophan transport, no gene assigned.
- H+ [extracellular] + L-tyrosine [extracellular] ⇌ H+ [cytoplasm] + L-tyrosine [cytoplasm]. L-tyrosine transport, encoded by BAP2 [YBR068C] or TAT1 [YBR069C] or AGP1 [YCL025C] or BAP3 [YDR046C] or GAP1 [YKR039W] or TAT2 [YOL020W].
- L-tyrosine [vacuole] ⇌ L-tyrosine [cytoplasm]. L-tyrosine transport, encoded by ATG22 [YCL038C]. PMID 17021250.
- H+ [vacuole] + L-tyrosine [cytoplasm] → H+ [cytoplasm] + L-tyrosine [vacuole]. L-tyrosine transport, encoded by VBA2 [YBR293W] or AVT1 [YJR001W]. PMID 15572352.
- H+ [vacuole] + L-tyrosine [vacuole] → H+ [cytoplasm] + L-tyrosine [cytoplasm]. L-tyrosine transport, encoded by AVT3 [YKL146W] or AVT4 [YNL101W]. PMID 11274162.
- L-tyrosine [cytoplasm] → L-tyrosine [mitochondrion]. tyrosine transport, no gene assigned.
- L-tyrosine [cytoplasm] ⇌ L-tyrosine [peroxisome]. tyrosine transport, no gene assigned.
- H+ [extracellular] + L-valine [extracellular] ⇌ H+ [cytoplasm] + L-valine [cytoplasm]. L-valine transport, encoded by BAP2 [YBR068C] or TAT1 [YBR069C] or AGP1 [YCL025C] or BAP3 [YDR046C] or GAP1 [YKR039W].
- L-valine [cytoplasm] ⇌ L-valine [mitochondrion]. valine transport, no gene assigned.
- lanosterol [extracellular] ⇌ lanosterol [cytoplasm]. lanosterol transport, encoded by PDR11 [YIL013C] or AUS1 [YOR011W]. PMID 12077145.
- lanosterol [cytoplasm] ⇌ lanosterol [endoplasmic reticulum membrane]. lanosterol transport, cytoplasm-ER membrane, no gene assigned.
- lanosterol [endoplasmic reticulum membrane] ⇌ lanosterol [lipid particle]. lanosterol transport, ER membrane-lipid particle, no gene assigned.
- H+ [extracellular] + maltose [extracellular] → H+ [cytoplasm] + maltose [cytoplasm]. maltose transport, encoded by MAL31 [YBR298C] or MPH2 [YDL247W] or MAL11 [YGR289C] or MPH3 [YJR160C]. PMID 7483839.
- N,N'-diformyldityrosine [cytoplasm] → N,N'-diformyldityrosine [extracellular]. N,N'-diformyldityrosine transport, encoded by DTR1 [YBR180W]. PMID 12455697.
- NAD [cytoplasm] → NAD [mitochondrion]. NAD transport, encoded by YEA6 [YEL006W] or YIA6 [YIL006W]. PMID 16291748, 9169870.
- dAMP [mitochondrion] + NAD [cytoplasm] → dAMP [cytoplasm] + NAD [mitochondrion]. NAD transport, encoded by YIA6 [YIL006W]. PMID 16291748.
- AMP [mitochondrion] + NAD [cytoplasm] → AMP [cytoplasm] + NAD [mitochondrion]. NAD transport, encoded by YIA6 [YIL006W]. PMID 16291748.
- dGMP [mitochondrion] + NAD [cytoplasm] → dGMP [cytoplasm] + NAD [mitochondrion]. NAD transport, encoded by YIA6 [YIL006W]. PMID 16291748.
- nicotinate [extracellular] ⇌ nicotinate [cytoplasm]. nicotinate transport, encoded by TNA1 [YGR260W]. PMID 10869563.
- H+ [cytoplasm] + ornithine [mitochondrion] → H+ [mitochondrion] + ornithine [cytoplasm]. ornithine transport, encoded by ORT1 [YOR130C]. PMID 10428783.
- H+ [extracellular] + ornithine [extracellular] ⇌ H+ [cytoplasm] + ornithine [cytoplasm]. orntithine transport, encoded by CAN1 [YEL063C] or GAP1 [YKR039W].
- H+ [cytoplasm] + oxaloacetate [cytoplasm] → H+ [mitochondrion] + oxaloacetate [mitochondrion]. oxaloacetate transport, encoded by OAC1 [YKL120W].
- (R)-pantothenate [extracellular] + H+ [extracellular] ⇌ (R)-pantothenate [cytoplasm] + H+ [cytoplasm]. pantothenate transport, encoded by FEN2 [YCR028C].
- pentaprenyl diphosphate [cytoplasm] ⇌ pentaprenyl diphosphate [mitochondrion]. pentaprenyl diphosphate transport, no gene assigned. PMID 11583838.
- phenethyl acetate [cytoplasm] → phenethyl acetate [extracellular]. phenethyl acetate transport, no gene assigned. PMID 10653746.
- H+ [extracellular] + phosphate [extracellular] ⇌ H+ [cytoplasm] + phosphate [cytoplasm]. phosphate transport, encoded by PHO89 [YBR296C] or PHO87 [YCR037C] or PHO90 [YJL198W] or PHO84 [YML123C] or PHO91 [YNR013C].
- H+ [cytoplasm] + phosphate [cytoplasm] → H+ [mitochondrion] + phosphate [mitochondrion]. phosphate transport, encoded by PIC2 [YER053C] or MIR1 [YJR077C].
- H+ [extracellular] + potassium [extracellular] ⇌ H+ [cytoplasm] + potassium [cytoplasm]. potassium transport, encoded by TRK1 [YJL129C]. PMID 3043197.
- H+ [extracellular] + pyridoxine [extracellular] ⇌ H+ [cytoplasm] + pyridoxine [cytoplasm]. pyridoxine symport, encoded by TPN1 [YGL186C]. PMID 12649274.
- pyridoxine [cytoplasm] ⇌ pyridoxine [mitochondrion]. mitochondrial pyridoxine transport, no gene assigned.
- H+ [extracellular] + S-adenosyl-L-methionine [extracellular] → H+ [cytoplasm] + S-adenosyl-L-methionine [cytoplasm]. S-adenosyl-L-methionine transport, encoded by SAM3 [YPL274W].
- S-adenosyl-L-methionine [cytoplasm] ⇌ S-adenosyl-L-methionine [mitochondrion]. S-adenosyl-L-methionine transport, encoded by PET8 [YNL003C]. PMID 14609944.
- S-adenosyl-L-methionine [cytoplasm] ⇌ S-adenosyl-L-methionine [endoplasmic reticulum membrane]. S-adenosyl-L-methionine transport, cytoplasm-ER membrane, no gene assigned.
- H+ [extracellular] + S-methyl-L-methionine [extracellular] → H+ [cytoplasm] + S-methyl-L-methionine [cytoplasm]. S-methylmethionine permease, encoded by MMP1 [YLL061W].
- H+ [extracellular] + sodium [cytoplasm] ⇌ H+ [cytoplasm] + sodium [extracellular]. sodium proton antiporter, encoded by NHA1 [YLR138W].
- H+ [cytoplasm] + spermine [extracellular] ⇌ H+ [extracellular] + spermine [cytoplasm]. spermine transport, encoded by TPO2 [YGR138C] or TPO1 [YLL028W] or TPO4 [YOR273C] or TPO3 [YPR156C]. PMID 9920864.
- H+ [vacuole] + spermine [cytoplasm] ⇌ H+ [cytoplasm] + spermine [vacuole]. spermine transport, encoded by TPO2 [YGR138C] or TPO1 [YLL028W] or TPO4 [YOR273C] or TPO3 [YPR156C]. PMID 11171066.
- sulphate [extracellular] → sulphate [cytoplasm]. sulfate uniport, encoded by SUL1 [YBR294W] or SUL2 [YLR092W].
- sulphite [cytoplasm] → sulphite [extracellular]. sulfite transport, encoded by SSU1 [YPL092W]. PMID 10870099.
- taurine [cytoplasm] ⇌ taurine [extracellular]. taurine transport, no gene assigned. PMID 8293962.
- TDP [cytoplasm] → TDP [mitochondrion]. thiamine diphosphate transport, encoded by TPC1 [YGR096W]. PMID 12411483.
- H+ [extracellular] + thiamine [extracellular] → H+ [cytoplasm] + thiamine [cytoplasm]. thiamine transport, encoded by THI7 [YLR237W] or NRT1 [YOR071C] or THI72 [YOR192C].
- UDP-D-galactose [cytoplasm] → UDP-D-galactose [Golgi]. UDPgalactose transport, encoded by HUT1 [YPL244C]. PMID 11284009.
- H+ [extracellular] + uracil [extracellular] → H+ [cytoplasm] + uracil [cytoplasm]. uracil transport, encoded by FUR4 [YBR021W].
- 2 H+ [extracellular] + urea [extracellular] ⇌ 2 H+ [cytoplasm] + urea [cytoplasm]. urea transport, encoded by DUR3 [YHL016C].
- H+ [extracellular] + uridine [extracellular] → H+ [cytoplasm] + uridine [cytoplasm]. uridine transport, encoded by FUI1 [YBL042C]. PMID 10827169.
- FMN [mitochondrion] + H+ [cytoplasm] + UMP [mitochondrion] + UTP [cytoplasm] → FMN [cytoplasm] + H+ [mitochondrion] + UMP [cytoplasm] + UTP [mitochondrion]. UTP transport, encoded by RIM2 [YBR192W]. PMID 16844075.
- FMN [cell envelope] ⇌ FMN [cytoplasm]. FMN transport, no gene assigned.
- UMP [cytoplasm] ⇌ UMP [nucleus]. UMP transport, no gene assigned.
- 2 H+ [cytoplasm] + UMP [mitochondrion] + UTP [cytoplasm] → 2 H+ [mitochondrion] + UMP [cytoplasm] + UTP [mitochondrion]. UTP/UMP antiport, encoded by RIM2 [YBR192W]. PMID 16194150.
- H2O [extracellular] ⇌ H2O [cytoplasm]. water diffusion, encoded by AQY2 [YLL052C] or AQY1 [YPR192W]. PMID 9765289.
- zymosterol [extracellular] ⇌ zymosterol [cell envelope]. zymosterol transport, encoded by PDR11 [YIL013C] or AUS1 [YOR011W]. PMID 12077145.
- zymosterol [cell envelope] ⇌ zymosterol [cytoplasm]. zymosterol transport, no gene assigned.
- zymosterol [cytoplasm] ⇌ zymosterol [endoplasmic reticulum membrane]. zymosterol transport, cytoplasm-ER membrane, no gene assigned.
- zymosterol [endoplasmic reticulum membrane] ⇌ zymosterol [lipid particle]. zymosterol transport, ER membrane-lipid particle, no gene assigned.
- 4-methyl-2-oxopentanoate [cytoplasm] ⇌ 4-methyl-2-oxopentanoate [mitochondrion]. 4-methyl-2-oxopentanoate transport, mitochondrial, no gene assigned.
- 3-methyl-2-oxobutanoate [cytoplasm] ⇌ 3-methyl-2-oxobutanoate [mitochondrion]. 3-methyl-2-oxobutanoate transport, mitochondrial, no gene assigned.
- ironII [extracellular] ⇌ ironII [cell envelope]. ironII transport to cell envelope, extracellular, no gene assigned.
- ironII [cell envelope] → ironII [cytoplasm]. low affinity ironII/metal transporter, encoded by FET4 [YMR319C]. PMID 7929320, 18366324.
- ironII [cytoplasm] → ironII [mitochondrion]. mitochondrial iron (II) transport, no gene assigned. PMID 9660806.
- PS [mitochondrion] + 1e-14 ironII [mitochondrion] → PS [extracellular] + 1e-14 ironII [mitochondrion]. diminishing signal for presence of mitochondrial Fe, no gene assigned. PMID 18366324.
- ironII [cytoplasm] → ironII [mitochondrion]. ironII transporter, mitochondrion, encoded by MRS3 [YJL133W] or MRS4 [YKR052C]. PMID 1703236.
- ironII [endoplasmic reticulum] ⇌ ironII [cytoplasm]. ironII transport from endoplasmic reticulum, no gene assigned.
- copperII [extracellular] ⇌ copperII [cell envelope]. copperII transport to cell envelope, extracellular, no gene assigned.
- NADP(+) [cytoplasm] ⇌ NADP [cell envelope]. NADP transport to cell envelope, no gene assigned.
- NADPH [cytoplasm] ⇌ NADPH [cell envelope]. NADPH transport to cell envelope, no gene assigned.
- copperI [cell envelope] → copperI [cytoplasm]. low affinity ironII/metal transporter, encoded by FET4 [YMR319C]. PMID 11523804.
- copperI [cytoplasm] ⇌ copperI [mitochondrion]. copperI transport to mitochondrion, no gene assigned.
- 2 ferricytochrome c [mitochondrion] + 2 H+ [mitochondrion] + ubiquinol-6 [mitochondrion] + 1e-17 copperI [mitochondrion] + 2e-17 hemeC1 [mitochondrion] + 2e-17 ferroheme b [mitochondrion] + 1e-17 Fe2S2 for holoprotein [mitochondrion] → 2 ferrocytochrome c [mitochondrion] + 4 H+ [cytoplasm] + ubiquinone-6 [mitochondrion] + 1e-17 copperI [mitochondrion] + 2e-17 hemeC1 [mitochondrion] + 2e-17 ferroheme b [mitochondrion] + 1e-17 Fe2S2 for holoprotein [mitochondrion]. ubiquinol:ferricytochrome c reductase, encoded by (COB [Q0105] and COR1 [YBL045C] and QCR7 [YDR529C] and RIP1 [YEL024W] and CYC7 [YEL039C] and QCR6 [YFR033C] and QCR9 [YGR183C] and QCR10 [YHR001W-A] and QCR8 [YJL166W] and CYT1 [YOR065W] and QCR2 [YPR191W]) or (COB [Q0105] and COR1 [YBL045C] and QCR7 [YDR529C] and RIP1 [YEL024W] and QCR6 [YFR033C] and QCR9 [YGR183C] and QCR10 [YHR001W-A] and QCR8 [YJL166W] and CYC1 [YJR048W] and CYT1 [YOR065W] and QCR2 [YPR191W]).
- 4 ferrocytochrome c [mitochondrion] + 8 H+ [mitochondrion] + oxygen [mitochondrion] + 2e-14 heme a [mitochondrion] → 4 ferricytochrome c [mitochondrion] + 4 H+ [cytoplasm] + 2 H2O [mitochondrion] + 2e-14 heme a [mitochondrion]. ferrocytochrome-c:oxygen oxidoreductase, encoded by (COX1 [Q0045] and COX2 [Q0250] and COX3 [Q0275] and COX9 [YDL067C] and CYC7 [YEL039C] and COX4 [YGL187C] and COX13 [YGL191W] and COX6 [YHR051W] and COX5B [YIL111W] and COX12 [YLR038C] and COX8 [YLR395C] and COX7 [YMR256C]) or (COX1 [Q0045] and COX2 [Q0250] and COX3 [Q0275] and COX9 [YDL067C] and CYC7 [YEL039C] and COX4 [YGL187C] and COX13 [YGL191W] and COX6 [YHR051W] and COX12 [YLR038C] and COX8 [YLR395C] and COX7 [YMR256C] and COX5A [YNL052W]) or (COX1 [Q0045] and COX2 [Q0250] and COX3 [Q0275] and COX9 [YDL067C] and COX4 [YGL187C] and COX13 [YGL191W] and COX6 [YHR051W] and COX5B [YIL111W] and CYC1 [YJR048W] and COX12 [YLR038C] and COX8 [YLR395C] and COX7 [YMR256C]) or (COX1 [Q0045] and COX2 [Q0250] and COX3 [Q0275] and COX9 [YDL067C] and COX4 [YGL187C] and COX13 [YGL191W] and COX6 [YHR051W] and CYC1 [YJR048W] and COX12 [YLR038C] and COX8 [YLR395C] and COX7 [YMR256C] and COX5A [YNL052W]). PMID 21964735.
- heme a [mitochondrion] ⇌ heme a [cytoplasm]. heme a transport, no gene assigned.
- heme a [cytoplasm] ⇌ heme a [cell envelope]. heme a transport to cell envelope, no gene assigned.
- ironIII [extracellular] + NADPH [cell envelope] + FMN [extracellular] + 1e-14 heme a [cell envelope] → ironII [cell envelope] + NADP [cell envelope] + FMNH2 [cell envelope] + 1e-14 heme a [cell envelope]. ferric and cupric reductases, encoded by FRE1 [YLR214W] or FRE2 [YKL220C].
- FMNH2 [cell envelope] ⇌ FMNH2 [cytoplasm]. FMNH2 transport, no gene assigned.
- heme a [cell envelope] ⇌ heme a [cytoplasm]. heme a transport to cell envelope, no gene assigned.
- heme a [cytoplasm] ⇌ heme a [vacuole]. heme a transport to vacuole, no gene assigned.
- heme a [cytoplasm] ⇌ heme a [endoplasmic reticulum]. heme a transport to endoplasmic reticulum, no gene assigned.
- palmitoyl-CoA [endoplasmic reticulum membrane] + oxygen [endoplasmic reticulum membrane] + NADH [endoplasmic reticulum membrane] + H+ [endoplasmic reticulum membrane] + 1e-14 ironIII [endoplasmic reticulum] + 1e-14 heme a [endoplasmic reticulum] → palmitoleoyl-CoA [endoplasmic reticulum membrane] + 2 H2O [endoplasmic reticulum membrane] + NAD [endoplasmic reticulum membrane] + 1e-14 ironIII [endoplasmic reticulum] + 1e-14 heme a [endoplasmic reticulum]. palmitoyl-CoA desaturase (n-C16:0CoA -> n-C16:1CoA), ER membrane, encoded by OLE1 [YGL055W]. PMID 22345606.
- stearoyl-CoA [endoplasmic reticulum membrane] + oxygen [endoplasmic reticulum membrane] + NADH [endoplasmic reticulum membrane] + H+ [endoplasmic reticulum membrane] + 1e-14 ironIII [endoplasmic reticulum] + 1e-14 heme a [endoplasmic reticulum] → oleoyl-CoA [endoplasmic reticulum membrane] + 2 H2O [endoplasmic reticulum membrane] + NAD [endoplasmic reticulum membrane] + 1e-14 ironIII [endoplasmic reticulum] + 1e-14 heme a [endoplasmic reticulum]. stearoyl-CoA desaturase (n-C18:0CoA -> n-C18:1CoA), ER membrane, encoded by OLE1 [YGL055W]. PMID 22345606.
- ironIII [cytoplasm] ⇌ ironIII [endoplasmic reticulum]. ironIII transport to endoplasmic reticulum, no gene assigned.
- oleoyl-CoA [cytoplasm] ⇌ oleoyl-CoA [endoplasmic reticulum membrane]. oleoyl-CoA transport, cytoplasm-ER membrane, no gene assigned.
- palmitoleoyl-CoA [cytoplasm] ⇌ palmitoleoyl-CoA [endoplasmic reticulum membrane]. palmitoleoyl-CoA transport, cytoplasm-ER membrane, no gene assigned.
- heme a [cytoplasm] ⇌ heme a [peroxisome]. heme a transport to peroxisome, no gene assigned.
- ferroheme b [mitochondrion] ⇌ ferroheme b [cytoplasm]. ferroheme b transport to cytoplasm, no gene assigned.
- ferroheme b [cytoplasm] ⇌ ferroheme b [endoplasmic reticulum]. ferroheme b transport to endoplasmic reticulum, no gene assigned.
- copperI [cytoplasm] ⇌ copperI [vacuole]. copperI transport to vacuole, no gene assigned.
- 4 copperI [cell envelope] → 4 copperI [cytoplasm]. high affinity copperI transporter, encoded by CTR1 [YPR124W]. PMID 10924521, 15012137.
- ironII [vacuole] → ironII [cytoplasm]. vacuolar ironII exporter, encoded by SMF3 [YLR034C]. PMID 11027260.
- oxygen [cytoplasm] ⇌ oxygen [vacuole]. oxygen transport to vacuole, no gene assigned.
- carbon monoxide [endoplasmic reticulum] ⇌ carbon monoxide [cytoplasm]. carbon monoxide transport to cytoplasm, no gene assigned.
- carbon monoxide [cytoplasm] → carbon monoxide [extracellular]. carbon monoxide export, no gene assigned.
- biliverdin [endoplasmic reticulum] + NADPH [endoplasmic reticulum] + H+ [endoplasmic reticulum] → nicotinamide ribose [cytoplasm] + bilirubin [endoplasmic reticulum]. biliverdin reductase, no gene assigned. PMID 19690164.
- bilirubin [endoplasmic reticulum] ⇌ bilirubin [cytoplasm]. bilirubin transport from endoplasmic reticulum, no gene assigned.
- bilirubin [cytoplasm] → bilirubin [vacuole]. vacuolar bilirubin permease, encoded by BPT1 [YLL015W] or YCF1 [YDR135C]. PMID 10790694.
- TAFC [cytoplasm] → TAFC [extracellular]. TAFC hydrolysis and secretion, no gene assigned. PMID 18680426.
- ferrioxamineB [cytoplasm] → ferrioxamineB [vacuole]. ferrioxamineB transport to vacuole, no gene assigned. PMID 18680426.
- coprogenFeIII [extracellular] ⇌ coprogenFeIII [cell envelope]. xenosiderophoreFeIII transport to cell membrane, no gene assigned.
- coprogen [cell envelope] → coprogen [extracellular]. release of xenosiderophore, no gene assigned.
- ferrichromeFeIII [extracellular] ⇌ ferrichromeFeIII [cell envelope]. xenosiderophoreFeIII transport to cell membrane, no gene assigned.
- ferrichrome [cell envelope] → ferrichrome [extracellular]. release of xenosiderophore, no gene assigned.
- TAFCFeIII [extracellular] ⇌ TAFCFeIII [cell envelope]. xenosiderophoreFeIII transport to cell membrane, no gene assigned.
- TAFC [cell envelope] → TAFC [extracellular]. release of xenosiderophore, no gene assigned.
- enterobactinFeIII [extracellular] ⇌ enterobactinFeIII [cell envelope]. xenosiderophoreFeIII transport to cell membrane, no gene assigned.
- enterobactin [cell envelope] → enterobactin [extracellular]. release of xenosiderophore, no gene assigned.
- ferrioxamineBFeII [extracellular] ⇌ ferrioxamineBFeII [cell envelope]. xenosiderophoreFeIII transport to cell membrane, no gene assigned.
- ferrioxamineB [cell envelope] → ferrioxamineB [extracellular]. release of xenosiderophore, no gene assigned.
- H+ [cytoplasm] + trehalose [cytoplasm] ⇌ H+ [extracellular] + trehalose [extracellular]. trehalose transporter, encoded by MAL11 [YGR289C]. PMID 10957961.